PRKD2: pathway-derived functional interactions
Reactome functional interaction network. Organism: Homo sapiens.

PRKD2 acts on [catalysis] CERT1.
PRKD2 is acted on by [catalysis] ERBB2, ERBB4, GAB1, GAB2, GAB3, PIK3CB, PLCG1, RASA1, RASAL2, SHC3, SOS1, SOS2, STAT1, STAT4, STAT5A, STAT5B, STAT6.
PRKD2 is acted on by [expression control] PBX3.